8-oxo-trans-neoxanthin (cpd32088) in ModelSEED biochemistry

formula C40H56O5, charge 0, mass 616.879; SMILES C\C(C=C=C1C(C)(C)C[C@H](O)C[C@@]1(C)O)=C/C=C/C(C)=C/C=C/C=C(C)/C=C/C=C(\C)C(=O)C[C@@]12O[C@]1(C)C[C@@H](O)CC2(C)C; InChIKey NZEPSBGUXWWWSI-FWFPOGQTSA-N

Synonyms: fucoxanthinol

MetaCyc CPD-20690

Formed in:
- 2 O2 + 2 Donor-H2 + 7,8-dihydro-neoxanthin <=> 3 H2O + 2 Acceptor + 8-oxo-trans-neoxanthin (rxn45661, EC 1.14.99.M8)
- 8,8-dihydroxy-trans-neoxanthin => H2O + 8-oxo-trans-neoxanthin (rxn48379)
Consumed in:
- Acetyl-CoA + 8-oxo-trans-neoxanthin <=> CoA + (3'S,5'R,6'R)-3'-acetoxy-5,6-epoxy-3,5'-dihydroxy-6',7'-didehydro-5,6,7,8,5',6'-hexahydro-beta,beta-caroten-8-one (rxn41324)
- NAD + 8-oxo-trans-neoxanthin <=> NADH + H+ + amarouciaxanthin A (rxn45288)